Relations of Homo sapiens OR9H1P in Comparative Toxicogenomics Database, through Pathway Commons

OR9H1P is affected by titanium dioxide [PMID 34973136].